BBS4: pathway-derived functional interactions
Reactome functional interaction network. Organism: Homo sapiens.

BBS4 inhibits (-) [inhibition, same complex, shared input] ARL6, SSTR3.
BBS4 is acted on by [activation] BBS10, BBS12, CCT2, CCT3, CCT4, CCT5, CCT8, MKKS, TCP1.
BBS4 is acted on by [expression control] TFAP2C.
BBS4 is functionally linked, without direction, to [same complex, same reaction, shared input] LZTFL1.
BBS4 is functionally linked, without direction, to [same complex, shared input] BBIP1, BBS1, BBS2, BBS5, BBS7, BBS9, RAB3IP, TTC8.